alaE
Escherichia coli K-12 MG1655, RegulonDB 14.5

Location: 2799164-2799613, forward strand
Promoter sequences: the transcription start is the capital letter

Genes in order:
1. alaE (b2670): L-alanine exporter

Transcription units:
- alaE, from promoter alaEp (sigma70), start -80 from alaE, sequence aaactgactaaataaaaatttttcactaattgattagtcatagccagcgatatacgctatGcgaaaatgcagatggcaatg; activated by Lrp-L-leucine. Weak evidence, PMID 31186337, 28057466, 19767843.
